# His_leader regulon

Organism: Vibrio angustum S14
Source: RegPrecise 3
Regulator type: RNA regulatory element
Size: 8 genes in 1 operons
Method: comparative genomics reconstruction; positions are relative to the first gene's start codon

Regulated operons:
- hisG-hisD-hisC-hisB-hisH-hisA-hisF-hisI. Element: ATCATATTCATCATC... at -178 (score 84.1). Genes: hisG (VAS14_17946): ATP phosphoribosyltransferase (EC 2.4.2.17); hisD (VAS14_17941): Histidinol dehydrogenase (EC 1.1.1.23); hisC (VAS14_17936): Histidinol-phosphate aminotransferase (EC 2.6.1.9); hisB (VAS14_17931): Histidinol-phosphatase (EC 3.1.3.15) / Imidazoleglycerol-phosphate dehydratase (EC 4.2.1.19); hisH (VAS14_17926): Imidazole glycerol phosphate synthase amidotransferase subunit (EC 2.4.2.-); hisA (VAS14_17921): Phosphoribosylformimino-5-aminoimidazole carboxamide ribotide isomerase (EC 5.3.1.16); hisF (VAS14_17916): Imidazole glycerol phosphate synthase cyclase subunit (EC 4.1.3.-); hisI (VAS14_17911): Phosphoribosyl-AMP cyclohydrolase (EC 3.5.4.19) / Phosphoribosyl-ATP pyrophosphatase (EC 3.6.1.31).

Biological process: Histidine biosynthesis
Regulator family: RF00514
Regulog: His_leader - Vibrionales
